Pathway figure: Classical pRb pathway demonstrates the utility of CDK inhibitors, such as palbociclib, in RB+/+ osteosarcoma
Paper: Osteosarcoma: prognosis plateau warrants retinoblastoma pathway targeted therapy. Sarah E Ballatori, et al. Signal Transduct Target Ther. 2016;1:16001. PMC5657420, F1
Possible Homo sapiens genes, matched automatically to the figure's text: CDK6, CDK4, CDK2
Possible Mus musculus genes, matched automatically to the figure's text: Cdk6, Cdk4, Cdk2

Caption: The classical pRb pathway demonstrates the utility of CDK inhibitors, such as palbociclib, in RB+/+ osteosarcoma. In this case, treatment of RB+/+ tumors with palbociclib would result in proliferation arrest and senescence as cells exit the cell cycle. In addition to its role as cell cycle regulator (pictured), pRb also serves as a transcriptional coactivator of Runx2 and thus promotes osteogenic differentiation (not pictured).
